Type: peptide

Targets:
1. TAS2R14 [TAS2R14] (agonist; human; PMID 23214402)
2. TAS2R1 [TAS2R1] (agonist; human; PMID 23214402)
3. TAS2R39 [TAS2R39] (agonist; human; PMID 23214402)
4. TAS2R46 [TAS2R46] (agonist; human; PMID 23214402)
5. TAS2R4 [TAS2R4] (agonist; pEC50 4.5; human; PMID 23214402)

Ligand: L-Trp-Trp-Trp